Apoptosis can be modulated by the activity of polyphenols in prostate cancer
Molecular Mechanisms and Bioavailability of Polyphenols in Prostate Cancer. Teodora Costea, et al. Int J Mol Sci. 2019 Mar;20(5):1062. PMC6429226, F5

Apoptosis can be modulated by the activity of polyphenols in prostate cancer. Induction of apoptosis takes place through three main mechanisms: extrinsic, intrinsic, and perforin/granzyme pathways []. In the extrinsic pathway, activation of transmembrane death receptors (Fas/TNFR/DR) by their ligands (FasL/TNFα/TRAIL) induces the recruitment of FADD and further results in triggering of caspase-8 action. Mitochondrial release of cytochrome c, provoked by the truncated BID protein, induces the formation of the apoptosome and activation of caspase-9, which in turn activate caspase-3 and -7. The intrinsic pathway cross-talks with the extrinsic pathway at the mitochondrial level, where the BH-3 family of proteins (Noxa, Bmf, Puma, Hkr, Bik, etc.) promotes apoptosis through Bax/Bak assembly. The regulation of the apoptotic pathways is coordinated by the Bcl-2 family of proteins, which consists of both pro-apoptotic members (Bax, Bak) and anti-apoptotic members (Bcl-2). The cytotoxicity mediated by immune cells (i.e., cytotoxic T lymphocytes) occurs through pore formation in the membrane of the target cells. This pore can be formed with the help of pore-forming proteins (perforin) and is used to deliver proteases (granzymes), which in turn will trigger the apoptotic pathway [,]. The pro-apoptotic molecules that are upregulated by polyphenols in prostate cancer are caspase-3 (apigenin, gallic acid, gingerol, EGCG, quercetin), caspase-8 (apigenin, gallic acid, EGCG, quercetin), caspase-9 (apigenin, gallic acid, EGCG, quercetin), cytochrome c (gallic acid), Bax (apigenin, EGCG, quercetin), TRAIL (apigenin), and DR (apigenin), while the anti-apoptotic molecules that are downregulated are Bcl-2 (apigenin, gingerol, EGCG, and quercetin). Legend: FasL, Fas ligand; TNFα, tumor necrosis factor alpha; TRAIL, TNF-related apoptosis-inducing ligand; Fas, Fas receptor/ apoptosis antigen 1; TNFR, TNF receptor; DR, death receptor; FADD, Fas-associated death domain protein; Bcl-2, B-cell lymphoma type 2 protein; BH-3, Bcl-2 homology domain 3; Bid, BH3-interacting domain death agonist; Noxa, phorbol-12-myristate-13-acetate-induced protein 1; Bmf, Bcl-2 modifying factor; Puma, p53 upregulated modulator of apoptosis/ Bcl-2 binding component-3; Hkr, harakiri death protein; Bik, Bcl-2 interacting killer; Bad, Bcl-2 antagonist of cell death; Bax, Bcl-2-associated X protein; Bak, Bcl-2-antagonist/killer-1; ER, endoplasmic reticulum; upregulation (red ↑); downregulation (red ↓); schematic diagram was performed with Biomedical PPT Toolkit Suite, Motifolio, Inc., Ellicott Citty, MD, USA.

Possible Homo sapiens genes, matched automatically to the figure's text: FAS, FADD, BID, BAX, BMF, BAD, BIK, APAF1, C9, C7, C6, C2, C3
